Pathway: glycerophospholipid metabolism
Organism: Escherichia coli O6:H1 (strain CFT073 / ATCC 700928 / UPEC)

Class: Membrane lipid metabolism

Member: Glycerol-3-phosphate dehydrogenase [NAD(P)+], gene gpsA (c4430), UniProt P0A6S8, EC 1.1.1.94
  dihydroxyacetone phosphate + NADH + H(+) => sn-glycerol 3-phosphate + NAD(+) [RHEA:11092]
  dihydroxyacetone phosphate + NADPH + H(+) => sn-glycerol 3-phosphate + NADP(+) [RHEA:11096]
  Location: Cytoplasm
  Function: Catalyzes the reduction of the glycolytic intermediate dihydroxyacetone phosphate (DHAP) to sn-glycerol 3-phosphate (G3P), the key precursor for phospholipid synthesis.
  Evidence for the pathway: by sequence model
